MNXR150815: terpendole I dimethylallyltransferase

Reaction: 20,21-diprenylterpendole I (MNXM1100320) + 2 diphosphate (MNXM11) = Terpendole I (MNXM1100326) + 2 dimethylallyl diphosphate (MNXM132)
Mass and charge balanced.
Compounds:
- 20,21-diprenylterpendole I (MNXM1100320; chebi:181372), C37H51NO5, charge 0, SMILES CC(C)=CCC1=C(CC=C(C)C)C2=C(C=C1)NC1=C2C[C@@H]2CC[C@@]3(O)[C@@]45O[C@@H]4[C@H](O)[C@@H](C(C)(C)O)O[C@H]5CC[C@]3(C)[C@@]12C
- diphosphate (MNXM11; chebi:33019), HO7P2, charge -3, SMILES [H]OP(=O)([O-])OP(=O)([O-])[O-]
- Terpendole I (MNXM1100326; chebi:144412), C27H35NO5, charge 0, SMILES CC(C)(O)[C@H]1O[C@H]2CC[C@@]3(C)[C@@](O)(CC[C@H]4CC5=C(NC6=CC=CC=C65)[C@@]43C)[C@]23O[C@@H]3[C@@H]1O
- dimethylallyl diphosphate (MNXM132; chebi:57623), C5H9O7P2, charge -3, SMILES CC(C)=CCOP(=O)([O-])OP(=O)([O-])[O-]
EC numbers: 2.5.1

The same reaction in each source database:
- KEGG R10369: Terpendole I + 2 Dimethylallyl diphosphate <=> 20,21-Diprenylterpendole I + 2 Diphosphate
- MetaCyc RXN-15959 (terpendole I dimethylallyltransferase): terpendole I + 2 prenyl diphosphate => 20,21-diprenylterpendole I + 2 diphosphate
- ModelSEED rxn40188: 2 DMAPP + Terpendole I = 2 PPi + 2 H+ + 20,21-Diprenylterpendole I
- ModelSEED rxn47343 (terpendole I dimethylallyltransferase): 2 DMAPP + terpendole I = 2 PPi + 2 H+ + 20,21-diprenylterpendole I
